Pathway figure: STAT1 and STAT3 regulation of inflammation and growth arrest phenotypes in senescent preadipocytes
Paper: Signal Transducer and Activator of Transcription 3 (STAT3) Suppresses STAT1/Interferon Signaling Pathway and Inflammation in Senescent Preadipocytes. Aisha Y. Madani, et al. Antioxidants (Basel). 2021 Feb;10(2):334. PMC7927067, F9
Candidate Homo sapiens genes, from OCR of the figure and alias matching: STAT3, STAT1, CXCL10, MX2, ISG15, CGAS

Caption: Model of STAT1 and STAT3 regulation of inflammation and growth arrest phenotypes in senescent preadipocytes. This schematic diagram represents how STAT1 and STAT3 function antagonistically in regulating cGAS-STING mediated induction of CXCL10 and interferon signaling related genes and p53/p21-dependent growth arrest. STAT1 cooperates with cGAS/STING in driving the induction of CXCL10, and interferon signaling related genes such as IFNα, IFNβ, ISG15, MX and OASL2 and antagonizes the function of STAT3 in inhibiting p53-dependent growth arrest and cGAS-dependent induction of interferon signaling related genes.
